Level of organisation: Tissue
Component: process blood viscosity trait (VT:3000004), object blood (UBERON:0000178), action increased
Upstream events: Decreased, blood plasma volume
Downstream events: Increased, Cardiac stress
Taxa (evidence): Animals (high)
Life stages: All life stages (high)
Sex: Unspecific (high)

Name: Increased, Blood viscosity
Key event 2238, AOP-Wiki

Part of:
- Decreased Sodium/Potassium ATPase activity leads to Heart failure (AOP 539, as key event)

How it works:
Blood viscosity refers to the thickness of blood, which effects the flow characteristics and the ease in which blood can be pumped through the circulatory system. Blood viscosity can increase by increased concentration of red blood cells, white blood cells, and blood proteins, or decrease in fluid volume, and is affected by red blood cell aggregations and red blood cell ability to deform under flow conditions (Baskurt and Meiselman 2003).

How it is measured or detected:
Viscosity can be measured using a viscometer (Lee et al. 2012) and is often reported in centipoise (CP) units, which is equivalent to millipascal-second (mPA•s; mPa•sec). A hematocrit test can measure the proportion of red blood cells in blood.

Taxonomic applicability:
Life Stage: Applies to all life stages; not specific to any life stage.
Sex: Applies to both males and females; not sex-specific.
Taxonomic: Present broadly in animals that have blood as a circulatory fluid.

References:
Baskurt, O.K. and Meiselman, H.J. 2003. Blood rheology and hemodynamics. Seminars in Thrombosis and Hemostasis 29(5): 435-450.
Lee, D.H., Jung, J.M., Kim, S.Y., Kim, K.T., and Cho, Y.I. 2012. Comparison tests for plasma viscosity measurements. International Communications in Heat and Mass Transfer 39: 1474–1477.
NOTE: Italics indicate edits from John Frisch September 2024